A drug

Properties
- Formula: C3Cl2N3O3. Na
- Exact mass: 218.9214
- Mol weight: 219.94

Efficacy
- Antiseptic, Disinfectant (topical)

The drug described above: Troclosene sodium
KEGG drug D08651
Also called: Sodium dichloroisocyanurate; Klorsept (TN)

Classification
- Classification of Japanese OTC drugs > Agents for sanitation > 81 Disinfectants
- Risk category of Japanese OTC drugs > Second-class OTC drugs > Inorganic and organic chemicals > Dichloroisocyanuric acid
- Animal drugs in Japan > 99  Agents for not mainly purpose of therapeutic > 992  Amphoteric soap and preparations > 9926  Halogen salts and preparations

Comment
- veterinary medicine

Cross-references
- CAS: 2893-78-9
- PubChem: 96025334
- LigandBox: D08651
- NIKKAJI: J367.748F
